NT5C2 (Homo sapiens): relations recorded in HumanCyc
The pairs below are inferred automatically from reactions and complexes. Any citations are for those, not for the pair itself.

NT5C2 catalyses a step that follows the step catalysed by AACS [PMID 10843999, 11133996, 12623130]; AARS1; AARS2; ACSBG1; ACSBG2 [PMID 11133996, 16868315, 17762044]; ACSF3 [PMID 21846720]; ACSL1 [PMID 1531127, 10548543, 11133996, 15292367]; ACSL3 [PMID 1531127, 11133996, 15292367]; ACSL6 [PMID 15655248]; ACSM1 [PMID 10434065, 11470804]; ACSM3; ACSM4; ACSM5; ACSM6; ACSS1; ACSS2 [PMID 10843999, 11133996, 12623130]; ACSS3; ADAL [PMID 1383219, 2159925, 2549385, 2848805, 10766785, 15917509 and 4 more]; ADPGK; ADPRM; ADSL [PMID 1302001, 2004782, 11133996, 16973378]; AMPD1 [PMID 1383219, 1400401, 1429593, 2159925, 2345176, 2549385 and 7 more]; AMPD2 [PMID 1383219, 1400401, 1429593, 2159925, 2345176, 2549385 and 9 more]; AMPD3 [PMID 1383219, 1400401, 1429593, 2159925, 2345176, 2549385 and 7 more]; APRT [PMID 7056730, 11133996, 14674717, 15196008].
NT5C2 catalyses a step that follows the step catalysed by ASNS [PMID 2564390, 2886907, 11133996]; ASS1 [PMID 518841, 6766737]; ATIC [PMID 1383219, 2159925, 2549385, 2848805, 8567683, 9378707 and 9 more]; BPNT1 [PMID 10224133, 11133996]; BPNT2 [PMID 21549350]; C2orf49 [PMID 10766785, 21311021]; CARS1; CARS2; CTU1 [PMID 19151091]; CTU2 [PMID 19151091]; DARS1; DARS2; DDX1 [PMID 10766785, 21311021]; EARS2; ENPP1 [PMID 692402, 1315502, 6778226, 11133996]; ENPP3; ENTPD1 [PMID 692402, 6778226, 8529670, 8955160, 9676430]; ENTPD3 [PMID 692402, 6778226, 8955160, 9676430]; ENTPD8; EPRS1 [PMID 1556743, 1988429, 2227938, 3290852, 8188258]; FAM98B [PMID 10766785, 21311021]; FARS2; FARSA; FARSB; FHIT.
NT5C2 catalyses a step that follows the step catalysed by GARS1; GMPR [PMID 218932, 1383219, 2159925, 2549385, 2848805, 8188226 and 7 more]; GMPR2 [PMID 218932, 1383219, 2159925, 2549385, 2848805, 8188226 and 7 more]; GMPS [PMID 8089153, 8450671, 10766785, 11133996]; GPHN [PMID 11095995]; HARS1; HARS2; HPRT1 [PMID 3008106, 6093778, 6853490, 8450671, 9132023, 10766785 and 1 more]; IARS1; IARS2; KARS1; LARS1; LARS2; MARS1; MARS2; NADSYN1 [PMID 11133996, 12547821]; NARS1; NARS2; NUDT2 [PMID 7767787, 9479504, 10766785, 11133996]; NUDT5 [PMID 10567213, 10722730, 11133996, 12717453]; NUDT9; PARS2; PDE10A [PMID 8450671, 8786098, 8884271, 9210593, 9419816, 9624146 and 21 more]; PDE11A [PMID 8450671, 8786098, 8884271, 9210593, 9419816, 9624146 and 21 more]; PDE6A [PMID 8450671, 8786098, 8884271, 9210593, 9419816, 9624146 and 12 more].
NT5C2 catalyses a step that follows the step catalysed by PDE6C [PMID 8450671, 8786098, 8884271, 9210593, 9419816, 9624146 and 12 more]; PDE9A [PMID 10766785]; PPCS [PMID 11133996, 11923312]; PRPS1 [PMID 8253776, 11133996]; PRPS1L1; PRPS2 [PMID 8253776, 11133996]; QARS1; RARS1; RARS2; RTCB [PMID 10766785, 21311021]; RTRAF [PMID 10766785, 21311021]; SARS1; SARS2; SEPHS1 [PMID 6461656, 8811175, 11133996]; SEPHS2; SLC27A2 [PMID 10198260, 11133996, 11591435, 16357361, 16868315, 17495600 and 2 more]; SLC27A4 [PMID 9, 2009, 10518211, 11133996, 12856180, 15653672 and 5 more]; SLC27A5 [PMID 11133996, 16357361, 16868315, 17495600, 17901542]; TARS1; TARS2; TARS3; TKFC [PMID 4688871]; TPK1; TRPM2; VARS1.
NT5C2 catalyses a step that follows the step catalysed by VARS2; WARS1; WARS2; YARS1; YARS2; ZBTB8OS [PMID 10766785, 21311021].
NT5C2 controls consumption of IMP(2-) [PMID 1383219, 2157703, 2159925, 2549385, 2848805, 10681516 and 7 more]; nucleoside 5'-monophosphate.
NT5C2 controls production of inosine [PMID 1383219, 2157703, 2159925, 2549385, 2848805, 10681516 and 7 more]; ribonucleoside.
NT5C2 is affected by 2,3-bisphosphonato-D-glycerate(5-) [PMID 2848805, 10766785]; ATP(4-) [PMID 2848805, 10766785]; GTP(4-) [PMID 2848805, 10766785]; dATP(4-) [PMID 2848805, 10766785]; hydrogenphosphate [PMID 2848805, 10766785].